Pathway figure: Proposed model of how USP2a-driven microRNA deregulation enhances MYC protein expression through impairment of the MDM2–p53 pathway
Paper: MYC Is Activated by USP2a-Mediated Modulation of MicroRNAs in Prostate Cancer. Barbara Benassi, et al. Cancer Discov. ;2(3):236-247. PMC3523361, F7

Caption: Proposed model of how USP2a-driven microRNA deregulation enhances MYC protein expression through impairment of the MDM2–p53 pathway. p53 regulates miR-34b/c expression through promoter enhancement. A, when overexpressed, USP2a transcriptionally downregulates miR-34b/c with subsequent MYC activation through MDM2-mediated p53 inactivation. B, low USP2a expression triggers the upregulation of miR-34b/c with subsequent MYC deactivation through MDM2-mediated p53 activation.
